MNXR180250: TR_met53_c_p

Reaction: 3-sulfino-L-alanine (MNXM1364516) [side 1] = 3-sulfino-L-alanine (MNXM1364516) [side 2]
Mass and charge balanced. Transport between compartments.
Compounds:
- 3-sulfino-L-alanine (MNXM1364516; chebi:61085), C3H6NO4S, charge -1, SMILES [NH3+][C@@H](CS(=O)[O-])C(=O)[O-]

The same reaction in each source database:
- ModelSEED rxn32994 (TR_met53_c_p): 3-Sulfinoalanine [inside] = 3-Sulfinoalanine [outside]
- ModelSEED rxn32995 (TR_met53_c_m): 3-Sulfinoalanine [inside] = 3-Sulfinoalanine [outside]
- ModelSEED rxn33001 (TR_met53_c_x): 3-Sulfinoalanine [inside] = 3-Sulfinoalanine [outside]
